Protein–protein interaction network of associated genes in the etiopathogenesis of ANCA-associated vasculitis
Genetic Variants in Antineutrophil Cytoplasmic Antibody-Associated Vasculitis: A Bayesian Approach and Systematic Review. Kwang Seob Lee, et al. J Clin Med. 2019 Feb;8(2):266. PMC6406345, F3

Protein–protein interaction network of associated genes in the etiopathogenesis of ANCA-associated vasculitis. The size of the node indicates the number of noteworthy SNPs of each gene. This network includes noteworthy SNPs and GWAS SNPs. The variants are listed in . The yellow nodes represent the genes associated with the interferon-gamma-mediated signaling pathway.

Candidate Homo sapiens genes, from OCR of the figure and alias matching: MICA, CFB, CD226, HLA-DRB1, HLA-DQB1, PTPN22, TLR9, HLA-DRA, HLA-DPA1, AGER, NOTCH4, HLA-DPB1, PRTN3, COL11A2, RXRB, HSD17B8, RING1, IRF5
